Organism: Rattus norvegicus
Source: CORUM
Purification: anti bait coimmunoprecipitation
Reference: PMID 16103111

Subunits (4):
- Itpr1 (inositol 1,4,5-trisphosphate receptor, type 1): Inositol 1,4,5-trisphosphate receptor type 1
- Nploc4 (NPL4 homolog, ubiquitin recognition factor): Nuclear protein localization protein 4 homolog
- Ufd1 (ubiquitin recognition factor in ER associated degradation 1): Ubiquitin fusion degradation protein 1 homolog
- Vcp (valosin-containing protein): Transitional endoplasmic reticulum ATPase

Complex: p97-Ufd1-Npl4-IP3 receptor complex
The p97-Ufd1-Npl4 complex couples ubiquitinated IP3 receptors to proteasomal degradation and plays a key role in IP3 receptor processing. These data also establish that the p97-Ufd1-Npl4 complex mediates endoplasmic reticulum-associated degradation in mammalian cells.
Functions: proteasome-mediated ubiquitin-dependent protein catabolic process; ubiquitin-dependent protein catabolic process; protein binding; endoplasmic reticulum; phosphatidylinositol-mediated signaling
